17,18-epoxy-(5Z,8Z,11Z,14Z)-eicosatetraenoate (cpd40777) in ModelSEED biochemistry

formula C20H29O3, charge -1; SMILES CCC1OC1C/C=C\C/C=C\C/C=C\C/C=C\CCCC(=O)[O-]; InChIKey GPQVVJQEBXAKBJ-JPURVOHMSA-M

Synonyms: (+/-)17(18)-EETeTr; (+/-)17(18)-EpETE; (5Z,8Z,11Z,14Z)-16-(3-ethyloxiran-2-yl)hexadeca-5,8,11,14-tetraenoate; (5Z,8Z,11Z,14Z)-17,18-epoxyeicosatetraenoate; (5Z,8Z,11Z,14Z)-17,18-epoxyicosatetraenoate; 17(18)-EETeTr; 17(18)-EpETE; 17,18-epoxy-(5Z,8Z,11Z,14Z)-icosatetraenoate

MetaCyc CPD-24710; ChEBI 76633

Formed in:
- O2 + Eicosapentaenoic acid + reduced [NADPH--hemoprotein reductase] <=> H2O + H+ + 17,18-epoxy-(5Z,8Z,11Z,14Z)-eicosatetraenoate + oxidized [NADPH--hemoprotein reductase] (rxn51061)
- O2 + Eicosapentaenoic acid + Reduced flavin <=> H2O + H+ + Flavin + 17,18-epoxy-(5Z,8Z,11Z,14Z)-eicosatetraenoate (rxn57284)
Consumed in:
- H2O + 17,18-epoxy-(5Z,8Z,11Z,14Z)-eicosatetraenoate <=> 17,18-diHETE (rxn59014)